RPS2 (ribosomal protein S2)
Homo sapiens, PhosphoSitePlus regulatory sites

Protein type: RNA-binding; Ribosomal; Translation
UniProt: P15880

Modified sites with a known effect (1):
- K275 ubiquitylation: EFTDHLVkTHTRVSV | function: protein degradation; molecular association, regulation | process: autophagy, induced | protein binding: SQSTM1 (induced) | note: RPS2 processing in OIS, senescence-induced ribosome degradation by autophagy | PMID 37930887
